MNXR194929: 4-hydroxybenzoyl-CoA thioesterase

Reaction: 4-methylbenzoate (MNXM3331) + CoA (MNXM727276) = 4-Methylbenzoyl-CoA (MNXM726985) + H2O (WATER)
Not balanced or not checked.
Compounds:
- 4-methylbenzoate (MNXM3331; chebi:28856), C8H7O2, charge -1, SMILES CC1=CC=C(C(=O)[O-])C=C1
- CoA (MNXM727276; chebi:57287), C21H32N7O16P3S, charge -4, SMILES CC(C)(COP(=O)([O-])OP(=O)([O-])OC[C@H]1O[C@@H](N2C=NC3=C2N=CN=C3N)[C@H](O)[C@@H]1OP(=O)([O-])[O-])[C@@H](O)C(=O)NCCC(=O)NCCS
- 4-Methylbenzoyl-CoA (MNXM726985; sabiorkM:28653), C27H38N7O17P3S, charge 0, SMILES CC1=CC=C(C(=O)SN=C(O)CCN=C(O)[C@H](O)C(C)(C)COP(=O)(O)OP(=O)(O)OC[C@H]2O[C@@H](N3C=NC4=C(N)N=CN=C43)[C@H](O)[C@@H]2OP(=O)(O)O)C=C1
- H2O (WATER; mnx:WATER), H2O, charge 0, SMILES [H]O[H]
EC numbers: 3.1.2.23 (4-hydroxybenzoyl-CoA thioesterase)

The same reaction in each source database:
- SABIO-RK 15491: H2O + 4-Methylbenzoyl-CoA = Coenzyme A + Toluate
